EC 3.5.5.1: nitrilase (BRENDA) (part 8 of 8)
Reaction: A nitrile + 2 H2O = a carboxylate + NH3

Badoei-Dalfard, A.; Ramezani-Pour, N.; Karami, Z. Production and characterization of a nitrilase from Pseudomonas aeruginosa RZ44 and its potential for nitrile biotransformation (2016), Iran. J. Biotechnol., 14, 142-153 .
Organisms: Pseudomonas aeruginosa, Pseudomonas aeruginosa RZ44
Substrates and products: 2-amino-benzonitrile + H2O -> 2-aminobenzoic acid + NH3 (88% of the activity as compared to acetonitrile) [Pseudomonas aeruginosa]; 3-cyanopyridine + 2 H2O -> pyridine 3-carboxylic acid + NH3 (102% of the activity as compared to acetonitrile) [Pseudomonas aeruginosa]; acetamide + H2O -> acetate + NH3 (119% of the activity as compared to acetonitrile) [Pseudomonas aeruginosa]; acetonitrile + H2O -> acetic acid + NH3 [Pseudomonas aeruginosa]; acrylamide + H2O -> acrylic acid + NH3 (101% of the activity as compared to acetonitrile) [Pseudomonas aeruginosa]; acrylonitrile + H2O -> acrylic acid + NH3 (107% of the activity as compared to acetonitrile) [Pseudomonas aeruginosa, Pseudomonas aeruginosa RZ44]; benzamide + H2O -> benzoic acid + NH3 (257% of the activity as compared to acetonitrile) [Pseudomonas aeruginosa, Pseudomonas aeruginosa RZ44]; benzonitrile + 2 H2O -> benzoate + NH3 (94% of the activity as compared to acetonitrile) [Pseudomonas aeruginosa, Pseudomonas aeruginosa RZ44]; bis-acrylamide + H2O -> ? (67% of the activity as compared to acetonitrile) [Pseudomonas aeruginosa]; malononitrile + H2O -> malonic acid + NH3 (44% of the activity as compared to acetonitrile) [Pseudomonas aeruginosa, Pseudomonas aeruginosa RZ44]; N-methyl-propionamide + H2O -> ? (161% of the activity as compared to acetonitrile) [Pseudomonas aeruginosa]; pyridine + H2O -> ? (23% of the activity as compared to acetonitrile) [Pseudomonas aeruginosa, Pseudomonas aeruginosa RZ44]
Metals and ions: Fe2+ (1 mM, 1.1fold increase in activity) [Pseudomonas aeruginosa]; Mg2+ (1 mM, 1.1fold increase in activity) [Pseudomonas aeruginosa]
Inhibitors (-): Ca2+ (1 mM, 48% loss of activity) [Pseudomonas aeruginosa]; Co2+ (1 mM, 84% loss of activity) [Pseudomonas aeruginosa]; Cu2+ (1 mM, 61% loss of activity) [Pseudomonas aeruginosa]; DTT (1 mM, 15% loss of activity) [Pseudomonas aeruginosa]; EDTA (1 mM, 7% loss of activity) [Pseudomonas aeruginosa]; Fe3+ (1 mM, 48% loss of activity) [Pseudomonas aeruginosa]; H2O2 (1 mM, 73% loss of activity) [Pseudomonas aeruginosa]; Mn2+ (1 mM, 59% loss of activity) [Pseudomonas aeruginosa]; Zn2+ (1 mM, 20% loss of activity; 1 mM, 24% loss of activity) [Pseudomonas aeruginosa]
Expression: down-regulated (addition of Co2+, Mn2+ and Cu2+ to the grwoth medium of Pseudomonas aeruginosa RZ44 inhibits cell growth and enzyme production) [Pseudomonas aeruginosa]; up-regulated (nitrilase production increases in the pH range 5.0 to 7.0 and then starts decreasing. Addition of Mg2+, Fe2+ and Na+ to the grwoth medium of Pseudomonas aeruginosa RZ44 supports the biomass and nitrilase production) [Pseudomonas aeruginosa]
Subunits: x * 30000, SDS-PAGE [Pseudomonas aeruginosa]
Molecular weight: 30000 Da (SDS-PAGE) [Pseudomonas aeruginosa]
pH optimum: 7 [Pseudomonas aeruginosa]
pH range: 6-8 (pH 6.0: about 70% of maximal activity, pH 8.0: about 60% of maximal activity) [Pseudomonas aeruginosa]
Temperature optimum: 40 °C [Pseudomonas aeruginosa]
Temperature range: 30-60 °C (30°C: about 60% of maximal activity, 60°C: about 60% of maximal activity) [Pseudomonas aeruginosa]
pH stability: 7 (highest activity at pH 7.0) [Pseudomonas aeruginosa]
Thermal stability: 40 °C (highest stability at 40°C) [Pseudomonas aeruginosa]
Application: synthesis (Pseudomonas aeruginosa RZ44 has the potential to be applied in the biotransformation of nitrile compounds) [Pseudomonas aeruginosa]

Cai, W.; Su, E.; Zhu, S.; Ren, Y.; Ren, Y.; Wei, D. Characterization of a nitrilase from Arthrobacter aurescens cyc705 for synthesis of iminodiacetic acid (2015), J. Gen. Appl. Microbiol., 60, 207-214 .
Organisms: Paenarthrobacter aurescens
Protein: S5M6X9
Substrates and products: 2-cyanopyridine + 2 H2O -> pyridine 2-carboxylic acid + NH3 (activity is 3.27% compared to activity with iminodiacetonitrile); 3-hydroxyglutaronitrile + 4 H2O -> 3-hydroxyglutaric acid + 2 NH3 (activity is 1.15% compared to activity with iminodiacetonitrile); 3-hydroxypropionitrile + H2O -> 3-hydroxypropanoate + NH3 (activity is 2.57% compared to activity with iminodiacetonitrile); 3-phenylpropionitrile + H2O -> 3-phenylpropanoate + NH3 (activity is 7.24% compared to activity with iminodiacetonitrile); 4-chlorobutyronitrile + H2O -> 4-chlorobutyrate + NH3 (activity is 11.1% compared to activity with iminodiacetonitrile); 4-cyanopyridine + H2O -> pyridine 4-carboxylic acid + NH3 (activity is 2.48% compared to activity with iminodiacetonitrile); adiponitrile + H2O -> adipic acid + NH3 (activity is 27.1% compared to activity with iminodiacetonitrile); cinnamonitrile + H2O -> cinnamic acid + NH3 (activity is 7.87% compared to activity with iminodiacetonitrile); iminodiacetonitrile + H2O -> iminodiacetic acid + NH3; malononitrile + H2O -> malonic acid + NH3 (activity is 78.9% compared to activity with iminodiacetonitrile); mandelonitrile + H2O -> mandelic acid + NH3 (activity is 2.38% compared to activity with iminodiacetonitrile); the suitable substrates for the purified nitrilase were short-chain aliphatic dinitriles; succinonitrile + H2O -> succinate + NH3 (activity is 104.8% compared to activity with iminodiacetonitrile); valeronitrile + H2O -> valeric acid + NH3 (activity is 4.9% compared to activity with iminodiacetonitrile)
KM: 43.17 mM for iminodiacetonitrile (pH 7.2, 30°C)
kcat: 1.57 s-1 for iminodiacetonitrile (pH 7.2, 30°C)
kcat/KM: 0.036 mM-1 s-1 for iminodiacetonitrile (pH 7.2, 30°C)
Subunits: tetradecamer (14 * 36700, SDS-PAGE)
Molecular weight: 36700 Da (SDS-PAGE, monmomer); 520000 Da (gel filtration)
pH optimum: 5.8
Temperature optimum: 25 °C
Cloning: a recombinant Escherichia coli BL21(DE3)/pET28a-cyc705 was constructed to achieve the heterologous expression of cyc705
Names used: cyc705

Chen, H.; Zhang, T.; Sun, T.; Ni, Z.; Le, Y.; Tian, R.; Chen, Z.; Zhang, C. Clostridium thermocellum nitrilase expression and surface display on Bacillus subtilis spores (2015), J. Mol. Microbiol. Biotechnol., 25, 381-387 .
Organisms: Acetivibrio thermocellus
Protein: Cthe_2309 (A3DHT2)
Substrates and products: 3-cyanopyridine + H2O -> pyridine 3-carboxylic acid + NH3
Subunits: x * 33000, SDS-PAGE
Molecular weight: 33000 Da (SDS-PAGE)
pH optimum: 7.4
Temperature optimum: 40 °C
Temperature range: 30-50 °C (30°C: about 35% of maximal activity, 50°C: about 55% of maximal activity)
Cloning: expressed, identified and displayed on the surface of Bacillus subtilis spores by using the spore coat protein G of Bacillus subtilis as an anchoring motif
Application: industry (spore surface display of nitrilases is an effective approach for enzyme immobilization in biochemical engineering on an industrial scale)

Ricano-Rodríguez, J.; Ramírez-Lepe, M. Purification and characterization of a cyanide-degrading nitrilase from Trichoderma harzianum VSL291 (2015), Turk. J. Biol., 39, 248-257 .
Organisms: Trichoderma harzianum, Trichoderma harzianum VSL291
Substrates and products: benzonitrile + 2 H2O -> benzoic acid + NH3 [Trichoderma harzianum, Trichoderma harzianum VSL291]; potassium cyanide + H2O -> potassium carbonate + NH3 [Trichoderma harzianum, Trichoderma harzianum VSL291]
Inhibitors (-): 2-propanol (5% (v/v), about 40% loss of activity, 50% (v/v), about 95% loss of activity) [Trichoderma harzianum]; acetone (30% (v/v), 70% loss of activity) [Trichoderma harzianum]; acetonitrile (5% (v/v), about 50% loss of activity, 50% (v/v), about 95% loss of activity) [Trichoderma harzianum]; Ag+ (strong inhibition of nitrilase activity. The effect on KCN (0.02 mmol/l) degradation is tested in the presence of Cu2+ and Ag+ ions (0.025 mmol/l to 1.0 mmol/l) and the enzymatic activity is not affected significantly at 0.025 mmol/l, 0.075 mmol/l, and 0.125 mmol/l concentrations. When both ions are combined, the activity of the enzyme decreases significantly) [Trichoderma harzianum]; Al3+ (strong inhibition of nitrilase activity) [Trichoderma harzianum]; butanol (5% (v/v), about 75% loss of activity) [Trichoderma harzianum]; Cu2+ (strong inhibition of nitrilase activity. The effect on KCN (0.02 mmol/l) degradation is tested in the presence of Cu2+ and Ag+ ions (0.025 mmol/l to 1.0 mmol/l) and the enzymatic activity is not affected significantly at 0.025 mmol/l, 0.075 mmol/l, and 0.125 mmol/l concentrations. When both ions are combined, the activity of the enzyme decreases significantly) [Trichoderma harzianum]; DTT [Trichoderma harzianum]; ethanol (30% (v/v), about 25% loss of activity) [Trichoderma harzianum]; H2O2 (strong inhibition of nitrilase activity) [Trichoderma harzianum]; hexane (50% (v/v), 60% loss of activity) [Trichoderma harzianum]; methanol (30% (v/v), about 25% loss of activity) [Trichoderma harzianum]; Toluene (5% (v/v), about 65% loss of activity, 50% (v/v), about 85% loss of activity) [Trichoderma harzianum]; Zn2+ (strong inhibition of nitrilase activity) [Trichoderma harzianum]
Localisation: intracellular [Trichoderma harzianum]
pH optimum: 7.5 [Trichoderma harzianum]
pH range: 6-8 (the enzyme retains more than 80% of its activity between pH 6.0 and pH 8.0) [Trichoderma harzianum]
Temperature optimum: 40 °C [Trichoderma harzianum]
pH stability: 4 (24 h, complete loss of activity) [Trichoderma harzianum]; 4.5-8 (24 h, less than 20% loss of activity) [Trichoderma harzianum]; 8.5 (24 h, about 30% loss of activity) [Trichoderma harzianum]; 9 (24 h, complete loss of activity) [Trichoderma harzianum]
Names used: NIT1 [Trichoderma harzianum]

Zhang, Q.; Lu, X.F.; Zhang, Y.; Tang, X.L.; Zheng, R.C.; Zheng, Y.G. Development of a robust nitrilase by fragment swapping and semi-rational design for efficient biosynthesis of pregabalin precursor (2020), Biotechnol. Bioeng., 117, 318-329.
Organisms: Arabis alpina, Brassica rapa
Substrates and products: (+/-)-isobutylsuccinonitrile + 2 H2O -> (S)-3-cyano-5-methyl hexanoic acid [Arabis alpina]; (+/-)-isobutylsuccinonitrile + H2O -> (S)-3-cyano-5-methyl hexanoic acid [Brassica rapa]
Variants: L223Q/H263D/Q279E (development of a robust nitrilase by fragment swapping and semi-rational design for efficient biosynthesis of pregabalin precursor. A chimera (BaNIT) harboring 12 amino acid substitutions is obtained using nitrilase from Arabis alpine (AaNIT) and Brassica rapa (BrNIT) as parent enzymes, which exhibits higher enantioselectivity and activity toward isobutylsuccinonitrile for the biosynthesis of pregabalin precursor. Semi-rational design is executed on BaNIT to further generate variant BaNIT/L223Q/H263D/Q279E with the concurrent improvement of activity, enantioselectivity, and solubility. The robust nitrilase displays a 5.4fold, 3.3fold, and 2.8fold increase in whole-cell activity, catalytic efficiency, and solubility, respectively) [Arabis alpina, Brassica rapa]
Names used: AaNIT [Arabis alpina]; BaNIT (chimera harboring 12 amino acid substitutions is obtained using nitrilase from Arabis alpine (AaNIT) and Brassica rapa (BrNIT)) [Arabis alpina, Brassica rapa]; BrNIT [Brassica rapa]

Lu, X.F.; Diao, H.J.; Wu, Z.M.; Zhang, Z.L.; Zheng, R.C.; Zheng, Y.G. Engineering of reaction specificity, enantioselectivity, and catalytic activity of nitrilase for highly efficient synthesis of pregabalin precursor (2022), Biotechnol. Bioeng., 119, 2399-2412.
Organisms: Arabis alpina, Brassica rapa
Substrates and products: isobutylsuccinonitrile + 2 H2O -> isobutylsuccinic acid + NH3 (the by-product (S)-3-cyano-5-methylhexanoic amide is also formed) [Brassica rapa, Arabis alpina]
KM: 3.1 mM for isobutylsuccinonitrile (pH 8.0, 30°C, BaNIT variant V82L/M127I/C237S) [Brassica rapa, Arabis alpina]; 7.76 mM for isobutylsuccinonitrile (pH 8.0, 30°C, BaNIT variant M127I/C237S) [Brassica rapa, Arabis alpina]; 10.7 mM for isobutylsuccinonitrile (pH 8.0, 30°C, chimeric enzyme BaNIT) [Brassica rapa, Arabis alpina]
kcat: 10.3 s-1 for isobutylsuccinonitrile (pH 8.0, 30°C, chimeric enzyme BaNIT) [Brassica rapa, Arabis alpina]; 24.3 s-1 for isobutylsuccinonitrile (pH 8.0, 30°C, BaNIT variant V82L/M127I/C237S) [Brassica rapa, Arabis alpina]; 37.7 s-1 for isobutylsuccinonitrile (pH 8.0, 30°C, BaNIT variant M127I/C237S) [Brassica rapa, Arabis alpina]
kcat/KM: 0.96 mM-1 s-1 for isobutylsuccinonitrile (pH 8.0, 30°C, chimeric enzyme BaNIT) [Brassica rapa, Arabis alpina]; 4.9 mM-1 s-1 for isobutylsuccinonitrile (pH 8.0, 30°C, BaNIT variant M127I/C237S) [Brassica rapa, Arabis alpina]; 7.8 mM-1 s-1 for isobutylsuccinonitrile (pH 8.0, 30°C, BaNIT variant V82L/M127I/C237S) [Brassica rapa, Arabis alpina]
Variants: M127I/C237S (mutation leads to nearly 3.9fold improvement in catalytic activity) [Brassica rapa, Arabis alpina]; V82A/M127I/C237S (29.1% relative activity as compared to mutant enzyme M127I/C237S) [Brassica rapa, Arabis alpina]; V82C/M127I/C237S (122.2% relative activity as compared to mutant enzyme M127I/C237S) [Brassica rapa, Arabis alpina]; V82F/M127I/C237S (74.2% relative activity as compared to mutant enzyme M127I/C237S) [Brassica rapa, Arabis alpina]; V82I/M127I/C237S (82.9% relative activity as compared to mutant enzyme M127I/C237S) [Brassica rapa, Arabis alpina]; V82L/M127I (86.5% relative activity as compared to mutant enzyme M127I/C237S) [Brassica rapa, Arabis alpina]; V82L/M127I/C237S (the variant displays higher enantioselectivity, increased enzyme activity (5.4fold) and reduced amide formation (from 15.8% to 1.9%) compared with BaNIT) [Brassica rapa, Arabis alpina]; V82L/M127I/C237S (139.7% relative activity as compared to mutant enzyme M127I/C237S) [Brassica rapa, Arabis alpina]; V82M/M127I/C237S (174.6% relative activity as compared to mutant enzyme M127I/C237S) [Brassica rapa, Arabis alpina]; V82Y/M127I/C237S (8.2% relative activity as compared to mutant enzyme M127I/C237S) [Brassica rapa, Arabis alpina]
Names used: AaNIT [Arabis alpina]; BaNIT (chimera using nitrilase from Arabis alpine (AaNIT) and Brassica rapa ()) [Brassica rapa]; BaNIT (chimera using nitrilase from Arabis alpine (AaNIT) and Brassica rapa (BrNIT)) [Arabis alpina]; BrNIT [Brassica rapa]

Shen, J.D.; Cai, X.; Liu, Z.Q.; Zheng, Y.G. Nitrilase a promising biocatalyst in industrial applications for green chemistry (2021), Crit. Rev. Biotechnol., 41, 72-93.
Organisms: Acidovorax facilis, Acidovorax facilis ATCC 55746, Aeribacillus pallidus, Aeribacillus pallidus Dac521, Aeribacillus pallidus RAPc8, Alcaligenes faecalis ATCC 8750, Alcaligenes faecalis MTCC 10757, Arabidopsis thaliana, Arabis alpina, Arthrobacter sp. J1, Aspergillus niger, Aspergillus niger K10, Bacillus subtilis, Bacillus subtilis ZJB-063, Brevibacterium sp. R312, Comamonas testosteroni, Fusarium oxysporum f. sp. melonis, Fusarium solani, Fusarium solani IMI196840, Fusarium solani O1, Halomonas sp. IIIMB2797, Hoeflea phototrophica, Hoeflea phototrophica DFL-43, Meyerozyma guilliermondii, Meyerozyma guilliermondii LM2, Nocardia sp., Paenarthrobacter nitroguajacolicus, Paenarthrobacter nitroguajacolicus ZJUTB06-99, Pannonibacter carbonis, Pannonibacter carbonis Q4.6, Pseudomonas aeruginosa, Pseudomonas aeruginosa 10145, Pseudomonas fluorescens, Pseudomonas fluorescens DSM 7155, Pseudomonas fluorescens Pf-5, Pseudomonas putida, Rhodococcus erythropolis, Rhodococcus erythropolis ZJB-0910, Rhodococcus rhodochrous, Rhodococcus rhodochrous J1, Rhodococcus rhodochrous NCIMB 11216, Rhodococcus rhodochrous PA-34, Rhodococcus sp. NDB1165, Roseibium aggregatum, Roseibium aggregatum DSM 13394, Streptomyces sp. MTCC 7546, Acinetobacter sp. AK226, Alcaligenes faecalis, Alcaligenes faecalis JM3, Alcaligenes faecalis ZJUTB10, Alcaligenes sp. ECU0401, Bradyrhizobium japonicum, Bradyrhizobium japonicum USDA110, Halomonas nitrilica, Klebsiella pneumoniae, Nocardia globerula, Nocardia globerula NHB-2, Pyrococcus abyssi
Protein: P33036 [Acinetobacter sp. AK226]; P20960, G8CXY5 [Alcaligenes faecalis]; P20960 [Alcaligenes faecalis JM3]; G8CXY5 [Alcaligenes faecalis ZJUTB10]; C5IIS9 [Alcaligenes sp. ECU0401]; bll6402 (Q89GE3) [Bradyrhizobium japonicum, Bradyrhizobium japonicum USDA110]; sp. nov. [Halomonas nitrilica]; subsp. Ozaenae [Klebsiella pneumoniae]; H9NN54 [Nocardia globerula, Nocardia globerula NHB-2]; PYRAB13990 (Q9UYV8) [Pyrococcus abyssi]
Substrates and products: 3-cyanopyridine + 2 H2O -> nicotinic acid + NH3 [Rhodococcus rhodochrous, Rhodococcus rhodochrous J1, Rhodococcus rhodochrous NCIMB 11216, Rhodococcus rhodochrous PA-34]; benzonitrile + 2 H2O -> benzoate + NH3 [Arthrobacter sp. J1]; benzoylacetonitrile + 2 H2O -> benzoylacetate + NH3 [Hoeflea phototrophica, Hoeflea phototrophica DFL-43]; bromoxynil + 2 H2O -> 3,5-dibromo-4-hydroxybenzoic acid + NH3 [Klebsiella pneumoniae]; cyclohexanecarbonitrile + 2 H2O -> cyclohexanecarboxylic acid + NH3 [Meyerozyma guilliermondii, Meyerozyma guilliermondii LM2]; iminiodiacetonitrile + 2 H2O -> iminodiacetic acid + NH3 [Roseibium aggregatum, Roseibium aggregatum DSM 13394]; preferred substrates: aliphatic and aromatic nitriles [Rhodococcus rhodochrous, Alcaligenes sp. ECU0401, Nocardia sp., Nocardia globerula, Rhodococcus rhodochrous J1, Rhodococcus rhodochrous NCIMB 11216, Rhodococcus rhodochrous PA-34, Nocardia globerula NHB-2]; preferred substrates: aliphatic nitriles [Acidovorax facilis, Comamonas testosteroni, Acidovorax facilis ATCC 55746]; preferred substrates: aliphatic, aromatic, heterocyclic nitriles [Acinetobacter sp. AK226]; preferred substrate: monosubstituted phenylacetonitriles [Alcaligenes faecalis, Alcaligenes faecalis JM3]; preferred substrate: substituted aliphatic nitriles, phenylacetonitriles [Alcaligenes faecalis, Alcaligenes faecalis ATCC 8750, Alcaligenes faecalis MTCC 10757]; preferred substrates: arylacetonitriles [Alcaligenes faecalis, Bacillus subtilis, Alcaligenes faecalis ZJUTB10, Bacillus subtilis ZJB-063]; preferred substrates: aliphatic, heterocyclic and aromatic nitriles [Alcaligenes faecalis, Alcaligenes faecalis ATCC 8750, Alcaligenes faecalis MTCC 10757]; preferred substrates: phenylacetonitril [Paenarthrobacter nitroguajacolicus, Paenarthrobacter nitroguajacolicus ZJUTB06-99]; preferred substrates: aliphatic, aromatic, and heterocyclic nitriles [Aeribacillus pallidus, Aeribacillus pallidus RAPc8, Aeribacillus pallidus Dac521]; preferred substrates: mandelonitrile, beta-hydroxy nitriles [Bradyrhizobium japonicum, Bradyrhizobium japonicum USDA110]; preferred substrates: aromatic nitriles [Aeribacillus pallidus, Aeribacillus pallidus RAPc8, Aeribacillus pallidus Dac521]; preferred substrates: aliphatic dinitriles [Pyrococcus abyssi]; preferred substrates: arylaminonitriles [Pseudomonas aeruginosa, Pseudomonas aeruginosa 10145]; preferred substrates: dinitriles [Pseudomonas fluorescens, Pseudomonas fluorescens Pf-5, Pseudomonas fluorescens DSM 7155]; preferred substrate: arylacetonitrile [Pseudomonas putida]; preferred substrate: aliphatic and aromatic nitriles [Rhodococcus erythropolis, Rhodococcus rhodochrous, Rhodococcus rhodochrous J1, Rhodococcus rhodochrous NCIMB 11216, Rhodococcus rhodochrous PA-34, Rhodococcus erythropolis ZJB-0910]; preferred substrate: aromatic nitriles, unsaturated aliphatic nitrile [Rhodococcus sp. NDB1165]; preferred substrate: aliphatic mono- and dinitriles [Streptomyces sp. MTCC 7546]; preferred substrate: aliphatic, aromatic, and heterocyclic nitriles [Aspergillus niger, Fusarium solani, Fusarium oxysporum f. sp. melonis, Arabidopsis thaliana, Aspergillus niger K10, Fusarium solani IMI196840, Fusarium solani O1]; preferred substrate: aromatic, and heterocyclic nitriles [Fusarium solani, Fusarium solani IMI196840, Fusarium solani O1]; o-chlorobenzyl cyanide + 2 H2O -> (o-chlorophenyl)acetid acid + NH3 [Roseibium aggregatum, Roseibium aggregatum DSM 13394]; phenylacetonitrile + 2 H2O -> phenylacetate + NH3 [Halomonas nitrilica, Roseibium aggregatum, Roseibium aggregatum DSM 13394]; phenylacetonitrile + H2O -> phenylacetate + NH3 [Pseudomonas fluorescens, Pseudomonas fluorescens Pf-5, Pseudomonas fluorescens DSM 7155]; phenylpropionitrile + 2 H2O -> phenylpropionate + NH3 [Halomonas nitrilica]; valeronitrile + 2 H2O -> valeric acid + NH3 [Halomonas sp. IIIMB2797]
Expression: up-regulated (inducible by isovaleronitrile) [Rhodococcus rhodochrous, Alcaligenes faecalis]; up-regulated (inducible by n-butyronitrile) [Alcaligenes faecalis]; up-regulated (inducible by acrylonitrile and benzonitrile) [Alcaligenes faecalis]; up-regulated (inducible epsilon-caprolactam) [Paenarthrobacter nitroguajacolicus]; up-regulated (inducible benzonitrile) [Arthrobacter sp. J1]; up-regulated (inducible by benzonitrile) [Aeribacillus pallidus, Bradyrhizobium japonicum]; up-regulated (inducible by propionitrile) [Nocardia globerula, Rhodococcus rhodochrous]; up-regulated (inducible by 3-cyanopyridine) [Aspergillus niger]; up-regulated (inducible by 2-cyanopyridine) [Fusarium solani]
Variants: F168V/L201N/S192F (mutant enzyme shows 2.4fold improvement in kcat/Km) [Acidovorax facilis]; F168V/T201N/S192F/M191T/F192S (mutant enzyme shows 136% improvement in specific activity) [Acidovorax facilis]; T201F/Q339K/Q343K (mutant enzyme showes about 14fold longer half-life at 45°C) [Acidovorax facilis]
Subunits: x * 38000 [Comamonas testosteroni]; x * 40000 [Hoeflea phototrophica, Fusarium solani]; x * 37000 [Roseibium aggregatum]; 2 (or 3) * 38000 [Pseudomonas fluorescens]; 9 (or 10) * 43000 [Pseudomonas putida]; x * 38500 [Aspergillus niger]; decamer (10 * 40000) [Rhodococcus rhodochrous]; decamer (10 * 38500) [Alcaligenes sp. ECU0401]; decamer (10 * 34500) [Bradyrhizobium japonicum]; decamer (10 * 38000) [Aeribacillus pallidus]; dimer (2 * 40000) [Rhodococcus rhodochrous]; dimer (2 * 37000) [Klebsiella pneumoniae]; dimer (2 * 30000) [Pyrococcus abyssi]; dodecamer (12 * 40000) [Rhodococcus rhodochrous]; dodecamer (12 * 37000) [Bradyrhizobium japonicum]; dodecamer (12 * 45000) [Nocardia sp.]; dodecamer (12 * 45800) [Rhodococcus rhodochrous]; eicosamer (20 * 38000) [Aeribacillus pallidus]; hexamer (6 * 44000) [Alcaligenes faecalis]; hexamer (6 * 38000) [Aeribacillus pallidus]; monomer (1 * 31000) [Pannonibacter carbonis]; monomer (1 * 45000) [Rhodococcus rhodochrous]; octamer (8 * 38000) [Aeribacillus pallidus]; octamer (8 * 40000) [Fusarium solani]; tetradecamer (14 * 40000) [Acidovorax facilis]; tetradecamer (14 * 41000) [Acinetobacter sp. AK226, Aeribacillus pallidus]; tetradecamer (14 * 32000) [Alcaligenes faecalis]; tetradecamer (14 * 37000) [Fusarium oxysporum f. sp. melonis]; tetramer (4 * 33000) [Pseudomonas fluorescens]; tridecamer (13 * 38000) [Arabidopsis thaliana]
Molecular weight: 31000 Da [Pannonibacter carbonis]; 45000 Da [Rhodococcus rhodochrous]; 60000 Da [Pyrococcus abyssi]; 74000 Da [Klebsiella pneumoniae]; 80000 Da (dimer) [Rhodococcus rhodochrous]; 130000 Da [Pseudomonas fluorescens]; 138000 Da [Pseudomonas fluorescens]; 175000 Da [Alcaligenes faecalis]; 340000 Da [Bradyrhizobium japonicum]; 376000 Da [Alcaligenes sp. ECU0401]; 410000 Da (decamer) [Rhodococcus rhodochrous]; 412000 Da [Pseudomonas putida]; 450000 Da [Arabidopsis thaliana]; 455000 Da [Bradyrhizobium japonicum]; 460000 Da [Alcaligenes faecalis]; 550000 Da [Fusarium oxysporum f. sp. melonis, Fusarium solani]; 560000 Da [Nocardia sp., Rhodococcus rhodochrous]; 570000 Da [Acidovorax facilis]; 580000 Da (dodecamer) [Rhodococcus rhodochrous]; 580000 Da [Acinetobacter sp. AK226, Fusarium solani]; 600000 Da [Aeribacillus pallidus]; 650000 Da [Aspergillus niger]
pH optimum: 6-8 [Pyrococcus abyssi]; 6-11 [Fusarium oxysporum f. sp. melonis]; 7-8 [Alcaligenes faecalis, Bradyrhizobium japonicum, Fusarium solani]; 7 [Brevibacterium sp. R312, Comamonas testosteroni, Halomonas sp. IIIMB2797, Pannonibacter carbonis, Pseudomonas fluorescens, Pseudomonas putida]; 7-9 [Meyerozyma guilliermondii]; 7-9.5 [Nocardia sp.]; 7.5 [Alcaligenes faecalis, Paenarthrobacter nitroguajacolicus, Nocardia globerula, Rhodococcus erythropolis, Rhodococcus rhodochrous]; 7.5-8.5 [Arthrobacter sp. J1]; 7.6 [Rhodococcus rhodochrous, Aeribacillus pallidus]; 8 [Acinetobacter sp. AK226, Alcaligenes faecalis, Alcaligenes sp. ECU0401, Roseibium aggregatum, Rhodococcus rhodochrous, Rhodococcus sp. NDB1165, Aspergillus niger, Arabis alpina]; 8.5 [Hoeflea phototrophica]; 9 [Pseudomonas fluorescens, Arabidopsis thaliana]; 9.2 [Klebsiella pneumoniae]
Temperature optimum: 30 °C [Arabis alpina, Comamonas testosteroni, Nocardia sp., Paenarthrobacter nitroguajacolicus, Rhodococcus erythropolis, Rhodococcus rhodochrous]; 30-40 °C [Arthrobacter sp. J1]; 35 °C [Alcaligenes faecalis, Arabidopsis thaliana, Brevibacterium sp. R312, Klebsiella pneumoniae, Rhodococcus rhodochrous]; 40-45 °C [Alcaligenes faecalis]; 40 °C [Alcaligenes faecalis, Alcaligenes sp. ECU0401, Fusarium oxysporum f. sp. melonis, Nocardia globerula, Pseudomonas putida]; 45 °C [Alcaligenes faecalis, Aspergillus niger, Bradyrhizobium japonicum, Fusarium solani, Halomonas sp. IIIMB2797, Pseudomonas fluorescens, Rhodococcus rhodochrous, Rhodococcus sp. NDB1165]; 50 °C [Acinetobacter sp. AK226, Hoeflea phototrophica, Roseibium aggregatum]; 55 °C [Pseudomonas fluorescens]; 60-90 °C [Pyrococcus abyssi]; 65 °C [Acidovorax facilis, Aeribacillus pallidus, Pannonibacter carbonis]
Application: industry (nitrilase is a promising biocatalyst in industrial production of various pharmaceuticals and fine chemicals. The combination of gene engineering, enzyme engineering, protein modification, as well as process engineering would be an efficient strategy for significant improvement of the catalytic properties of nitrilases and broadening the range of industrial applications for nitrilases in the near future) [Rhodococcus rhodochrous]; industry (nitrilase is a promising biocatalyst in industrial production of various pharmaceuticals and fine chemicals. The combination of gene engineering, enzyme engineering, protein modification, as well as process engineering would be an efficient strategy for significant improvement of the catalytic properties of nitrilases and broadening the range of industrial applications for nitrilases) [Acidovorax facilis, Acinetobacter sp. AK226, Alcaligenes faecalis, Alcaligenes sp. ECU0401, Paenarthrobacter nitroguajacolicus, Arthrobacter sp. J1, Bacillus subtilis, Aeribacillus pallidus, Bradyrhizobium japonicum, Brevibacterium sp. R312, Comamonas testosteroni, Halomonas sp. IIIMB2797, Halomonas nitrilica, Hoeflea phototrophica, Klebsiella pneumoniae, Roseibium aggregatum, Meyerozyma guilliermondii, Nocardia sp., Rhodococcus rhodochrous, Nocardia globerula, Pannonibacter carbonis, Pyrococcus abyssi, Pseudomonas aeruginosa, Pseudomonas fluorescens, Pseudomonas putida, Rhodococcus erythropolis, Rhodococcus sp. NDB1165, Streptomyces sp. MTCC 7546, Aspergillus niger, Fusarium solani, Fusarium oxysporum f. sp. melonis, Arabidopsis thaliana, Arabis alpina]
Names used: bll6402 [Bradyrhizobium japonicum]; blr3397 [Bradyrhizobium japonicum]